# VEA_000881 regulon

Organism: Vibrio harveyi ATCC BAA-1116
Source: RegPrecise 3
Regulator type: Transcription factor
Size: 1 genes in 1 operons
Method: comparative genomics reconstruction; positions are relative to the first gene's start codon

Regulated operons:
Operon PF00892
  Site: ATCTGTACCCA-(13)-ATCTGTCACTT-(8)-CACTGTACCTA at -122 (score 15.9)
  PF00892 (VIBHAR_06857): Permeases of the drug/metabolite transporter (DMT) superfamily

Biological process: Metabolite transport
Regulator family: GntR/MocR
Regulator locus tag: VIBHAR_06858
Regulog: VEA_000881 - Vibrionales
